A KEGG ortholog group

[Functional classification]
- KEGG Orthology (KO) > Brite Hierarchies > Viral protein families > Viral proteins
- Viral proteins > dsDNA viruses > Poxviridae

This ortholog is Poxviridae protein A30.
KEGG ortholog K25979
Symbol: A30L

[References]
- Amegadzie BY et al. Identification, sequence, and expression of the gene encoding a Mr 35,000 subunit of the vaccinia virus DNA-dependent RNA polymerase. J Biol Chem 266:13712-8 (1991) PMID:1856205
- Szajner P et al. Vaccinia virus A30L protein is required for association of viral membranes with dense viroplasm to form immature virions. J Virol 75:5752-61 (2001) doi:10.1128/JVI.75.13.5752-5761.2001
